MNXR179038: TRANS-RXNAVI-27988.ce.brachyexp.CAMP_CAMP

Reaction: PMF (MNXM01) [side 1] + 3',5'-cyclic AMP (MNXM243) [side 1] = PMF (MNXM01) [side 2] + 3',5'-cyclic AMP (MNXM243) [side 2]
Mass and charge balanced. Transport between compartments.
Compounds:
- PMF (MNXM01; mnx:PMF), H, charge 1, SMILES [H+]
- 3',5'-cyclic AMP (MNXM243; chebi:58165), C10H11N5O6P, charge -1, SMILES NC1=C2N=CN([C@@H]3O[C@@H]4COP(=O)([O-])O[C@H]4[C@H]3O)C2=NC=N1

The same reaction in each source database:
- ModelSEED rxn29853 (TRANS-RXNAVI-27988.ce.brachyexp.CAMP_CAMP): H+ [outside] + cAMP [outside] = H+ [inside] + cAMP [inside]
